A KEGG ortholog group

[Reactions catalysed]
- 1,8-Cineole + Reduced flavodoxin + Oxygen <=> 6-endo-Hydroxycineole + Oxidized flavodoxin + H2O (R08784)

[Pathways]
- Monoterpenoid biosynthesis (map00902)
- Biosynthesis of secondary metabolites (map01110)

[Functional classification]
- KEGG Orthology (KO) > Brite Hierarchies > Protein families: metabolism > Cytochrome P450
- Enzymes > 1. Oxidoreductases > 1.14  Acting on paired donors, with incorporation or reduction of molecular oxygen > 1.14.14  With reduced flavin or flavoprotein as one donor, and incorporation of one atom of oxygen into the other donor > 1.14.14.133  this ortholog
- Cytochrome P450 > Cytochrome P450, bacteria type > CYP176 family

Name of this ortholog: 1,8-cineole 2-endo-monooxygenase
KEGG ortholog K21120
Symbol: P450cin, CYP176A1
EC: 1.14.14.133

[Cross-references]
- COG: COG2124

[References]
- Hawkes DB et al. Cytochrome P450(cin) (CYP176A), isolation, expression, and characterization. J Biol Chem 277:27725-32 (2002) doi:10.1074/jbc.M203382200
